Candidate Homo sapiens genes, from OCR of the figure and alias matching: PDK1, AKT1, MTOR
Candidate Mus musculus genes, from OCR of the figure and alias matching: Pdk1, Akt1, Mtor

Caption: Pathways involved in the induced trastuzumab resistance of T15 (log2 FC normalized to SKBR3 signals). Similarly expressed protein: light grey; antibody not available/poor performance: no fill; overexpressed total protein ≥ 1.5-fold (log2 FC ≥ 0.58): light orange; ≥ 2-fold: *; over-represented phosphosite ≥ 1.5-fold: orange; ≥ 2-fold: *; predicted active protein: dark red outline.
Paper: PKC-mediated phosphorylation and activation of the MEK/ERK pathway as a mechanism of acquired trastuzumab resistance in HER2-positive breast cancer. Jeanesse Scerri, et al. Front Endocrinol (Lausanne). 2022;13:1010092. PMC9623415, F1
Pathway figure: PKC-mediated phosphorylation and activation of the MEK/ERK pathway as a mechanism of acquired trastuzumab resistance in HER2-positive breast cancer
